Ligands:
rontalizumab (antibody, binding; pKd 10.7; human; PMID 26099203)
sifalimumab (antibody, binding; pKd 10.0; human)

Target: IFN-α2